A human disease entry

Genes:
BCR-ABL (translocation) (ABL proto-oncogene 1, non-receptor tyrosine kinase)
MLL-AF4 (translocation) (lysine methyltransferase 2A; ALF transcription elongation factor 1)
E2A-PBX1 (translocation) (transcription factor 3; PBX homeobox 1)
TEL-AML1 (translocation) (RUNX family transcription factor 1)
c-MYC (rearrangement) (MYC proto-oncogene, bHLH transcription factor)
CRLF2 (rearrangement) (cytokine receptor like factor 2)
PAX5 (rearrangement) (paired box 5)

Drugs:
Cyclophosphamide
Methotrexate
Mercaptopurine
Clofarabine
Vincristine sulfate (Philadelphia chromosome negative)
Teniposide
Doxorubicin hydrochloride
Daunorubicin hydrochloride
Mitoxantrone hydrochloride
Imatinib mesylate (Philadelphia chromosome positive)
Dasatinib (Philadelphia chromosome positive)
Ponatinib hydrochloride (T315I positive, Philadelphia chromosome positive)
Pemigatinib (FGFR1 rearrangement)
Inotuzumab ozogamicin
Blinatumomab (Philadelphia chromosome negative)
Tisagenlecleucel-T
Brexucabtagene autoleucel
Obecabtagene autoleucel
Asparaginase
Pegaspargase
Calaspargase pegol
Revumenib citrate (with a NPM1 mutation)
Enocitabine

The disease described above: B-cell acute lymphoblastic leukemia
KEGG disease H00001
Also called: B-cell acute lymphocytic leukemia
Category: Cancer

Acute lymphocytic leukemia (ALL) is a clonal stem cell malignancy of excessive lymphoblast proliferation. It is now understood that ALL and lymphoblastic lymphoma are the same disease entities at the morphologic and immunophenotypic levels and classified as either B- and T-cell lymphoblastic leukemia/lymphoma (B-ALL and T-ALL). In the case of B-ALL, numerous reports have demonstrated that recurring genetic abnormalities are associated with sufficiently unique clinical, immunophenotypic, and/or prognostic features so that they can be considered as distinct entities. The most common rearrangements observed in B-ALL are the t(12;21) (p13;q22) rearrangement resulting in expression of the ETV6-RUNX1 fusion (TEL-AML1); the t(1;19) (q23;p13) translocation that results in expression of the TCF3 (E2A) fusion partner, (also known as TCF3) TFPT-PBX1 fusion (E2A-PBX); the t(9;22) (q34;q11.2) "Philadelphia" chromosome resulting in expression of the BCR-ABL1 fusion; and rearrangements of MLL (also known as KMT2A) at 11q23 to a diverse array of fusion partners. If none of these specific genetic abnormalities are found, the designation of "B lymphoblastic leukemia/lymphoma, not otherwise specified," is appropriate.

Parent group:
Non-Hodgkin lymphoma

Subgroups:
Philadelphia chromosome positive acute lymphoblastic leukemia
B-cell lymphoblastic lymphoma

Classification:
Human diseases in ICD-11 classification > 02 Neoplasms > Neoplasms of haematopoietic or lymphoid tissues > Precursor lymphoid neoplasms > 2A70  Precursor B-lymphoblastic neoplasms
Tumor markers [br08442.html]

Cross-references:
ICD-11: 2A70
MeSH: D054198

References:
Roberts KG and Mullighan CG. Genomics in acute lymphoblastic leukaemia: insights and treatment implications. Nat Rev Clin Oncol 12:344-57 (2015) doi:10.1038/nrclinonc.2015.38
Mullighan CG. Molecular genetics of B-precursor acute lymphoblastic leukemia. J Clin Invest 122:3407-15 (2012) doi:10.1172/JCI61203
Teitell MA and Pandolfi PP. Molecular genetics of acute lymphoblastic leukemia. Annu Rev Pathol 4:175-98 (2009) doi:10.1146/annurev.pathol.4.110807.092227
Vardiman JW et al. The 2008 revision of the World Health Organization (WHO) classification of myeloid neoplasms and acute leukemia: rationale and important changes. Blood 114:937-51 (2009) doi:10.1182/blood-2009-03-209262
Cornell RF and Palmer J. Adult acute leukemia. Dis Mon 58:219-38 (2012) doi:10.1016/j.disamonth.2012.01.011
Arber DA et al. The 2016 revision to the World Health Organization classification of myeloid neoplasms and acute leukemia. Blood 127:2391-405 (2016) doi:10.1182/blood-2016-03-643544
Harrison JD and Muirhead CR. Quantitative comparisons of cancer induction in humans by internally deposited radionuclides and external radiation. Int J Radiat Biol 79:1-13 (2003) doi:10.1080/0955300021000038671
